ACVR1C+ACVR2B+CFC1
Organism: Homo sapiens
Identifier: complex of P0CG37_Q13705_Q8NER5

Regulation collected from pathway and interaction resources:
GDF1 (Embryonic growth/differentiation factor 1) acts on ACVR1C+ACVR2B+CFC1 [CellChatDB; PMID 17287255]
GDF3 (Growth/differentiation factor 3) acts on ACVR1C+ACVR2B+CFC1 [CellChatDB; PMID 17287255]
NODAL (Nodal homolog) acts on ACVR1C+ACVR2B+CFC1 [CellChatDB, CellPhoneDB; PMID 17287255]

Intercellular roles and location: cell surface, receptor, transmembrane